Protein: RIGI (RNA sensor RIG-I)
Organism: Homo sapiens
Source: PhosphoSitePlus regulatory sites
Protein type: EC 3.6.4.13; Hydrolase
UniProt: O95786

Modified sites with a known effect (17):
- S8 phosphorylation: MTTEQRRsLQAFQDY | domain CARD_2 | function: molecular association, regulation; ubiquitination; enzymatic activity, inhibited; intracellular localization; activity, inhibited | process: transcription, induced; transcription, inhibited | protein binding: TRIM25 (disrupted); MAVS (disrupted) | other binding: RNA (induced) | PMID 20406818; 22114345; 23264040; 23499489; 24371060; 28250012; 34935440; 36113429
- K96 sumoylation: IESWDFKkIEKLEEY | function: phosphorylation | note: dephosphorylation | PMID 28250012
- K115 ubiquitylation: KRLQPEFkTRIIPTD | domain CARD_2 | function: protein degradation | process: transcription, inhibited | PMID 27506794
- K146 ubiquitylation: ILQICSTkGMMAGAE | domain CARD_2 | function: protein degradation | process: transcription, inhibited | PMID 27506794
- K154 ubiquitylation: GMMAGAEkLVECLLR | domain CARD_2 | function: activity, induced; ubiquitination | process: transcription, induced | note: induces DDX58-mediated innate antiviral activity; K63-linked polyubiquitination | PMID 19484123; 37565597
- K164 ubiquitylation: ECLLRSDkENWPKTL | domain CARD_2 | function: activity, induced; ubiquitination | process: transcription, induced; signaling pathway regulation | note: regulates RIG-I activation and RIG-I-mediated IFN-B induction and antiviral capacity; induces DDX58-mediated innate antiviral activity; K63-linked polyubiquitination | PMID 19484123; 28948228; 37565597
- T170 phosphorylation: DKENWPKtLKLALEK | domain CARD_2 | function: molecular association, regulation; ubiquitination; protein conformation | process: transcription, induced; transcription, inhibited | protein binding: NPL4 (disrupted); TRIM25 (disrupted); MAVS (disrupted) | PMID 20071582; 22114345; 23063562; 23264040; 26471729; 28250012
- K172 ubiquitylation: ENWPKTLkLALEKER | domain CARD_2 | function: activity, induced; molecular association, regulation; ubiquitination | process: transcription, induced; signaling pathway regulation | protein binding: MAVS (induced); NPL4 (induced) | note: regulates RIG-I activation and RIG-I-mediated IFN-B induction and antiviral capacity; induces ubiquitination at K181;  activation of RIG-I mediated by CARD2; K172 is surface accessible, conformational exchange  leads to sampling an excited state with an open conformation around T170; regulates antiviral innate immune response signaling; induces DDX58-mediated innate antiviral activity; K63-linked polyubiquitination; induces NF-kB signaling; K63-Ubiquitin chains are necessary for activation | PMID 17392790; 19484123; 20403326; 23063562; 26471729; 28948228; 29263274; 37565597
- K181 ubiquitylation: ALEKERNkFSELWIV | domain CARD_2 | function: protein degradation | PMID 26471729
- K193 ubiquitylation: WIVEKGIkDVETEDL | function: protein degradation | PMID 31881323
- K203 ubiquitylation: ETEDLEDkMETSDIQ | function: protein degradation | PMID 31881323
- T667 phosphorylation: ILTGRGKtNQNTGMT | domain Helicase_C | function: molecular association, regulation; activity, inhibited | other binding: RNA (disrupted) | PMID 28132841
- R730 dimethylation: KMIQTRGrGRARGSK | function: molecular association, regulation | other binding: RNA (disrupted) | note: inhibition of inteferon production | PMID 37639603
- T770 phosphorylation: DSILRLQtWDEAVFR | function: molecular association, regulation; enzymatic activity, inhibited | protein binding: RIGI (disrupted) | note: dephosphorylation of T770, S855, S854 stimulates multimer formation; | PMID 21068236
- S854 phosphorylation: HPKPKQFsSFEKRAK | domain RIG-I_C-RD | function: molecular association, regulation; enzymatic activity, inhibited | protein binding: RIGI (disrupted) | note: dephosphorylation of T770, S855, S854 stimulates multimer formation; | PMID 21068236
- S855 phosphorylation: PKPKQFSsFEKRAKI | domain RIG-I_C-RD | function: molecular association, regulation; enzymatic activity, inhibited | protein binding: RIGI (disrupted) | note: dephosphorylation of T770, S855, S854 stimulates multimer formation; | PMID 21068236
- K888 sumoylation: TFEIPVIkIESFVVE | domain RIG-I_C-RD | function: phosphorylation | note: dephosphorylation | PMID 28250012
